A KEGG ortholog group

Functional classification
* KEGG Orthology (KO) > Brite Hierarchies > Protein families: genetic information processing > Ubiquitin system
* Enzymes > 2. Transferases > 2.3  Acyltransferases > 2.3.2  Aminoacyltransferases > 2.3.2.27  RING-type E3 ubiquitin transferase
* Ubiquitin system > Ubiquitin ligases (E3) > Single Ring-finger type E3 > Other single Ring-finger type E3

Name of this ortholog: E3 ubiquitin-protein ligase Praja1
KEGG ortholog K10633
Symbol: PJA1
EC: 2.3.2.27

Genes in model organisms
* Homo sapiens (human): PJA1
* Mus musculus (house mouse): Pja1
* Rattus norvegicus (rat): Pja1

References
* Saha T et al. RING finger-dependent ubiquitination by PRAJA is dependent on TGF-beta and potentially defines the functional status of the tumor suppressor ELF. Oncogene 25:693-705 (2006) doi:10.1038/sj.onc.1209123
* Yu P et al. PJA1, encoding a RING-H2 finger ubiquitin ligase, is a novel human X chromosome gene abundantly expressed in brain. Genomics 79:869-74 (2002) doi:10.1006/geno.2002.6770
